Chlorpromazine
Danio rerio, Comparative Toxicogenomics Database, MeSH D002746

Chlorpromazine affects the expression of mRNA:
- aacs, abca1a, abcb5, abcb6a, abcb9, abcc12, abcc2, abcc4, abhd4, acacb, acbd3, acbd7, acp6, acsf3, acsl1b, acsl6, acss2, adck2, adck5, adgrd2, adipor2, adpgk, adrb2b, afmid, afp4, agpat4, agpat5, agtrap, ak4, alas1, aldh9a1a.1, aldoca, amdhd2, angptl4, ank1a, ankrd1b, ano9a, aox5, ap3s2, apoa4b.3, arhgap29b, arhgef9a, asb13a.2, ascl1a, asic4b, aspa, atad5a, atf3, atf5b, atg4b, atosa, atp1a3a, atp2a2a, atp2a2b, atp5f1d, atp6v1ab, atp6v1b2a, atp8b2, avpr1ab, b3galnt2, b9d1, bach1b, bach1a, bbox1, bcl6b, bco2a, bicd2b, blf, bloc1s6, bmi1a, brf1a, BTBD2, bzw1b, c1ql3a, c1ql3b, ca4a, cacfd1, cad, camk1ga, camk2a, camkk1b, cavin4b, cax2, ccdc32, ccni2, ccs, cd36, cdc14b, cdc42se2, cdkn1ca, cdyl, cebp1, cebpd, cep20, cfap74, chrne, chst3a, ckmt2b, cldn7a, clul1, cmasa, cmbl, cox5aa, cox7a2a, cplane2, creg2, crfb15, crip1, crispld1a, crlf3, cspg5b, ctsbb, ctsl.1, ctu2, cubn, cuedc2, cyp1b1, cyp24a1, cyp26c1, cyp2aa11, cyp2aa12, cyp2aa3, cyp2ae1, cyp2k19, cyp2k20, cyp2k21, cyp4v2b, daam1b, dbnlb, dcun1d4, desi1a, dhdh.1, dhx32a, dipk1c, dis3, dmac2l, dpp3, dpysl4, dtx3, dusp22b, dvl2, e2f8, ebi3, eef1db, eef2kmt, ehbp1l1b, eif2b4, eif4e2, eif4ebp3l, elmod3 (PMID 25064622)
- elnb, elovl4b, eno3, epc2, epg5, ercc4, etfdh, ethe1, ets2, etv5b, exo5, ezh1, f13a1b, fabp1b.1, fabp4a, farsb, fastkd5, FAT1, fcf1, fkbp1ab, fkbp5, flcn, flot2b, flvcr2b, fntb, FOLR1, fosl2, fth1a, fxr2, g6pc3, g6pd, gadd45aa, gadd45ba, galns, gapdh, gata2a, gbp, gck, gclc, gclm, gdf11, gemin8, GFRA2, ggctb, ggps1, gins1, gja9b, glb1l, gls2a, gmds, gnat1, gpat3, gpc2, gpr107, gpr137c, gpr39, gpx1a, grb7, gsdmeb, gsr, gss, gsto1, gstp1.2, gstt1b, qtman, gtf2h3, gtpbp1, gtpbp2b, gtsf1, guca1d, h1-10, hebp2, hecw2a, hemk1, hexa, heyl, higd1a, hipk3a, hist2h2l, hivep1, hmgb1a, hmgcra, hps1, hpxa, hsd17b2, hspb3, hspb6, hspb9, htatip2, ical1, igfbp1a, igfbp1b, igfn1.3, inaa, itln3, itpk1a, itpr1a, jupb, kcnk15, kctd9a, keap1a, keap1b, kifc3, klf1, klf11a, klf9, klhl24b, klhl38b, knl1, krt17, l3mbtl3, lamtor2, ldah, ldlrap1a, lepr, lgals2b, lgals9l1, loxl1, lpar2b, lrrc30a, lrrc8db, lsp1a, lypd6, lyplal1, lztfl1, maff, mag, man2b2, maoa, mapk4, mat2b, mbpa, mbpb, mc5ra, mcl1a, mcl1b, mdp1, meox2a, mep1a.1, mep1a.2, mep1ba, slc75a1, mfsd11, mfsd12a, mfsd6b, mgaa, mhc1laa, mhc1zba, mif, mov10b.1 (PMID 25064622)
- mpz, ms4a17a.8, msh3, mt2, mtfr1, mthfs, mthfsd, mxra7, mybpc2a, mybpha, myl10, mylipb, naalad2, nampt1, napaa, nbn, ncana, ndufa7, nelfe, nes, nfe2l1a, nfil3-6, nfkbiab, nherf4a, ninj1, nme7, notum1b, npc1l1, npffr2a, nphp4, nprl3, npvf, nr1d1, nr1d2a, nr2e1, nrap, nrd1b, nsfb, ntsr1, nuak1a, nufip1, nupr1b, oat, oaz2b, odc1, oga, or64b4, osbpl7, osgn1, pabir2, pabpc1b, palld, pcgf5a, pck1, pcp4l1, pcyt1ab, pcyt1ba, pde6a, PDILT, pdk2a, pdk4, pdlim7, per1a, pex12, pfkfb3, pfkfb4b, pfkma, pfkmb, pgd, phf1, phf20a, phip, phka2, phkg1a, phkg1b, phlda2, phldb3, pi4k2b, pik3r3a, pip5k1bb, pir, zgc:112023, pld1b, plekhm1, plp1b, pnp4b, ppm1lb, ppm1na, ppp1r15b, ppp1r3db, prdx1, prelid3b, prkcsh, proser3, prps1b, prss16, prtga, ptger2a, pth1r, ptrh1, pvalb8, pyroxd2, rab30, rab31, rab43, rab4a, rad17, ralaa, ramp2, rap1gap2a, rasgef1ba, rbp2b, rbp3, rcan1a, rcor1, rdh12l, rereb, retreg1, rgs7bpb, rgs8, rhcgl1, rhno1, rho, rhobtb2b, rhol, riok3, rnaseh2a, rnf150b, rnf152, rnf183, robo4, rom1b, rrm2, rs1a, rspry1, rtca, rtcb, rtn2b, rtn4b, rtn4rl2a, rtn4rl2b, saga, sagb, saraf, scg2a, scg2b, scg5, sdad1, sdhda, selenom (PMID 25064622)
- sesn2, sfxn5b, shisa9a, sid4, six4a, slc12a3, slc13a2, slc16a6b, slc1a8b, slc1a9, slc22a2, slc22a7a, slc25a15b, slc25a38a, slc25a45, slc26a3.2, slc26a5, SLC27A3, slc2a11b, slc2a11l, slc2a15b, slc2a9l2, slc60a1b, slc6a18, slc6a19a.1, slc6a20, SLX1A, smyd2a, snapc5, snrnp25, sntg2, socs1a, socs2, soul5l, sox13, sox19b, spdl1, specc1lb, spon1a, sqstm1, srgn, ss18l2, st8sia2, stac3, stc1l, stk24a, stoml3a, sulf2a, sumf1, syk, synm, syt13, tcra-v54, tfr2, tifa, TLDC2, tlk2, tmeff1a, tmem108, tmem116, tmem231, tmem237b, tmem68, tmprss13a, tp53inp1, tpmt.2, traf5, trafd1, trib3, trim25l, trip6, trmt44, trpm4a, trpm6, trpv6, tsc22d3, tspan13b, tspan34a, tstd1, ttc23, tti1, ttl, ttll10, ttll11, tubb1, txlnbb, txna, txndc16, txnrd3, tyk2, ubc, ube2t, ucp1, ucp2, ugt2a4, ugt2b1, ugt5a1, ugt5a2, ulk2, vegfab, vgf, vipas39, vps41, wee1, wwc3, xgb, xirp2a, zbtb2a, zfand2a, zfand5a, zfand5b, znf217 (PMID 25064622)

Chlorpromazine results in increased expression of mRNA:
- aifm4, cyp19a1b, impdh1b (PMID 25064622)

Chlorpromazine results in decreased expression of mRNA:
- pklr, tcap (PMID 25064622)
